Reaction: H+ + NADPH + O2 + Bicyclohept-2-en-6-one <-> Unknown + H2O + NADP+ (SABIO-RK)
MetaNetX Reaction: MNXR131170

Pseudomonas fluorescens: 4-hydroxyacetophenone monooxygenase (EC 1.14.13.84), hapE (Q93TJ5). Source: Substrate specificity and enantioselectivity of 4-hydroxyacetophenone monooxygenase (PMID 12514023).
  H+ + NADPH + O2 + Bicyclohept-2-en-6-one => NADP+ + H2O + Unknown; cofactor FAD; rate law Michaelis-Menten; recombinant; pH 7.5, 30 °C; Km(Bicyclohept-2-en-6-one) 0.0033 ± 0.0003 M, concentration(Bicyclohept-2-en-6-one) 0 to 0.02 M, kcat/Km(Bicyclohept-2-en-6-one) 2000 M^-1 s^-1, concentration(NADPH) 0.00025 M, kcat 6.7 ± 0.3 s^-1